EC 1.6.1.3: NAD(P)+ transhydrogenase (BRENDA)
Synonyms: mitochondrial NADPH->NAD transhydrogenase, NAD(P) transhydrogenase, NADPH:NAD transhydrogenase, proton-translocating transhydrogenase domain III, pyridine nucleotide transhydrogenase
BRENDA pathways: NAD metabolism
KEGG pathways: Nicotinate and nicotinamide metabolism
MetaCyc pathways: NAD phosphorylation and dephosphorylation; NAD phosphorylation and transhydrogenation; NAD(P)/NADPH interconversion

Protein:
- Azotobacter vinelandii, Azotobacter vinelandii ATCC 478, Escherichia coli, Spinacia oleracea, Megalodesulfovibrio gigas, Rattus norvegicus, Hymenolepis diminuta, Mus musculus, Pseudomonas putida, Pseudomonas putida KT 2240 [Voordouw 1980, Bergkvist 2000, Keister 1960, Chen 1995, Vercesi 1987, McKelvey 1984, Mercer 1999, Fisher-Wellman 2015, Nikel 2016]

Natural substrates and products:
- NADPH + NAD+ -> NADP+ + NADH; Azotobacter vinelandii, Azotobacter vinelandii ATCC 478, Megalodesulfovibrio gigas, Hymenolepis diminuta, Mus musculus [Voordouw 1980, Chen 1995, McKelvey 1984, Fisher-Wellman 2015]
- NADPH + NAD+ -> NADP+ + NADH (the enzyme catalyses the NADPH-driven reduction of NAD+); Spinacia oleracea [Keister 1960]
- NADPH + NAD+ <=> NADP+ + NADH; Escherichia coli, Hymenolepis diminuta, Pseudomonas putida, Pseudomonas putida KT 2240 [Bergkvist 2000, Mercer 1999, Nikel 2016]

Substrates and products:
- acetylpyridine-NADPH + NAD+ -> acetylpyridine-NADP+ + NADH (stereospecificity with respect to NADPH is not known); Spinacia oleracea [Keister 1960]
- deamino-NADPH + NAD+ -> deamino-NADP+ + NADH (stereospecificity with respect to NADPH is not known); Spinacia oleracea [Keister 1960]
- NADPH + acetylpyridine-NAD+ -> NADP+ + acetylpyridine-NADH (stereospecificity with respect to NADPH is not known); Spinacia oleracea [Keister 1960]
- NADPH + deamino-NAD+ -> NADP+ + deamino-NADH (stereospecificity with respect to NADPH is not known); Spinacia oleracea [Keister 1960]
- NADPH + NAD+ -> NADP+ + NADH (stereospecificity with respect to NADPH is not known); Spinacia oleracea [Keister 1960]

Cofactors:
- flavin; Azotobacter vinelandii [Voordouw 1980]
- NADPH; Azotobacter vinelandii, Escherichia coli, Hymenolepis diminuta [Voordouw 1980, Bergkvist 2000, McKelvey 1984, Mercer 1999]

Metals and ions:
- Mn2+ does not affect appreciably the activity of the enzyme; Hymenolepis diminuta [McKelvey 1984]
- Mn2+ (1 mM, slight stimulation); Spinacia oleracea [Keister 1960]

Activators (+):
- carbonyl cyanide 3-chlorophenylhydrazone; Hymenolepis diminuta [Mercer 1999]
- carbonyl cyanide 4-(trifluoromethoxy)phenylhydrazone; Hymenolepis diminuta [Mercer 1999]
- niclosamide; Hymenolepis diminuta [Mercer 1999]

Inhibitors (-):
- 1,3-dicyclohexyl-1,3-diazapropa-1,2-diene; Hymenolepis diminuta [Mercer 1999]
- 2'-adenylic acid (43% inhibition, activity with NADPH and NAD+); Spinacia oleracea [Keister 1960]
- 3'-adenylic acid (37% inhibition, activity with NADPH and NAD+); Spinacia oleracea [Keister 1960]
- 5'-adenylic acid (27% inhibition, activity with NADPH and NAD+); Spinacia oleracea [Keister 1960]
- ADP (48% inhibition, activity with NADPH and NAD+); Spinacia oleracea [Keister 1960]
- Alpha-NAD+ (33% inhibition, activity with NADPH and NAD+); Spinacia oleracea [Keister 1960]
- ATP (22% inhibition, activity with NADPH and NAD+); Spinacia oleracea [Keister 1960]

Specific activity:
- 0.56 µmol/min/mg (cell-free extract, in 50 mM Tris/CI pH 7.5, temperature not specified in the publication); Azotobacter vinelandii [Voordouw 1980]
- 575 µmol/min/mg (after 1027fold purification, in 50 mM Tris/CI pH 7.5, temperature not specified in the publication); Azotobacter vinelandii [Voordouw 1980]

Function:
- malfunction (mice lacking functional enzyme are characterized by lower energy expenditure rates, consistent with their well-known susceptibility to diet-induced obesity); Mus musculus [Fisher-Wellman 2015]
- physiological function (the activity of NAD(P) transhydrogenase is a key element in determining the redox state of NADP and thus of Ca2+ retention and efflux from mitochondria); Rattus norvegicus [Vercesi 1987]
- physiological function (the enzyme of adult Hymenolepis diminuta physiologically couples matrix-localized, NADP-specific malic enzyme with NADH-dependent anaerobic electron transport. The enzyme acts in the translocation of protons from the matrix to the intermembrane space mitochondrial compartment); Hymenolepis diminuta [Mercer 1999]

Localisation:
- mitochondrial inner membrane; Hymenolepis diminuta [Mercer 1999]
- mitochondrial membrane; Mus musculus [Fisher-Wellman 2015]
- mitochondrion; Rattus norvegicus [Vercesi 1987]
- soluble; Pseudomonas putida [Nikel 2016]

Source tissue:
- culture condition:D-lactate-grown cell; Megalodesulfovibrio gigas [Chen 1995]
- leaf; Spinacia oleracea [Keister 1960]
- liver; Rattus norvegicus [Vercesi 1987]

Variants:
- A432C (the mutant shows altered NADP(H) binding and domain interaction properties); Escherichia coli [Bergkvist 2000]
- G430C (the mutant shows altered NADP(H) binding and domain interaction properties); Escherichia coli [Bergkvist 2000]
- R425C (the mutant shows almost exclusively changes in the NADP(H)-binding properties, without changing the affinity for transhydrogenase domain I from Rhodospirillum rubrum); Escherichia coli [Bergkvist 2000]
- T393C (the mutant shows altered NADP(H) binding and domain interaction properties); Escherichia coli [Bergkvist 2000]

Molecular weight:
- 421000 Da (gel filtration); Azotobacter vinelandii [Voordouw 1980]

pH optimum:
- 8.8; Spinacia oleracea [Keister 1960]

pH range:
- 7.6-9.4 (pH 7.6: about 40% of maximal activity, pH 9.4: about 70% of maximal activity); Spinacia oleracea [Keister 1960]

Temperature optimum:
- 22 °C (assay at room temperature); Spinacia oleracea [Keister 1960]

pH stability:
- 4 (no loss in activity after 15 min, 45% loss of activity after 4 hours); Spinacia oleracea [Keister 1960]

Thermal stability:
- 22 °C (there is no loss in activity when the enzyme is left overnight at room temperature); Spinacia oleracea [Keister 1960]
- 55 °C (2.5 min, at least 90% of the activity is retained); Spinacia oleracea [Keister 1960]

Storage:
- -15°C, partially purified, stable for at least one month; Spinacia oleracea [Keister 1960]

Cloning:
- expressed in Escherichia coli BL21(DE3) cells; Escherichia coli [Bergkvist 2000]

Purification:
- Ado-2',5'-P2-Sepharose 4B column chromatography and Sephadex 200 gel filtration; Azotobacter vinelandii [Voordouw 1980]

Names used:
- mitochondrial NADPH->NAD transhydrogenase; Hymenolepis diminuta [Mercer 1999]
- NAD(P) transhydrogenase; Rattus norvegicus [Vercesi 1987]
- NADPH:NAD transhydrogenase; Hymenolepis diminuta [McKelvey 1984]
- nicotinamide nucleotide transhydrogenase; Mus musculus [Fisher-Wellman 2015]
- NNT; Mus musculus [Fisher-Wellman 2015]
- proton-translocating transhydrogenase domain III; Escherichia coli [Bergkvist 2000]
- pyridine nucleotide transhydrogenase; Azotobacter vinelandii, Pseudomonas putida [Voordouw 1980, Nikel 2016]
- SthA; Pseudomonas putida [Nikel 2016]

References:
[Voordouw 1980] Voordouw, G.; van der Vies, S.M.; Eweg, J.K.; Veeger, C.; van Breemen, J.F.L.; van Bruggen, E.F.J. Pyridine nucleotide transhydrogenase from Azotobacter vinelandii. Improved purification, physical properties and subunit arrangement in purified polymers (1980), Eur. J. Biochem., 111, 347-355.
[Bergkvist 2000] Bergkvist, A.; Johansson, C.; Johansson, T.; Rydström, J.; Karlsson, g. Interactions of the NADP(H)-binding domain III of proton-translocating transhydrogenase from Escherichia coli with NADP(H) and the NAD(H)-binding domain I studied by NMR and site-directed mutagenesis (2000), Biochemistry, 39, 12595-12605.
[Keister 1960] Keister, D.L.; San Pietro, A.; Stolzenbach, F.E. Pyridine nucleotide transhydrogenase from spinach. I. Purification and properties (1960), J. Biol. Chem., 235, 2989-2996.
[Chen 1995] Chen, L.; LeGall, J.; Fareleira, P.; Santos, H.; Xavier, A.V. Malate metabolism by Desulfovibrio gigas and its link to sulfate and fumarate reduction: purification of the malic enzyme and detection of NAD(P)+ transhydrogenase activity (1995), Anaerobe, 1, 227-235.
[Vercesi 1987] Vercesi, A.E. The participation of NADP, the transmembrane potential and the energy-linked NAD(P) transhydrogenase in the process of Ca2+ efflux from rat liver mitochondria (1987), Arch. Biochem. Biophys., 252, 171-178.
[McKelvey 1984] McKelvey, J.R.; Fioravanti, C.F. Coupling of malic enzyme and NADPH:NAD transhydrogenase in the energetics of Hymenolepis diminuta (Cestoda) (1984), Comp. Biochem. Physiol. B, 77, 737-742.
[Mercer 1999] Mercer, N.A.; McKelvey, J.R.; Fioravanti, C.F. Hymenolepis diminuta: catalysis of transmembrane proton translocation by mitochondrial NADPH->NAD transhydrogenase (1999), Exp. Parasitol., 91, 52-58.
[Fisher-Wellman 2015] Fisher-Wellman, K.H.; Lin, C.T.; Ryan, T.E.; Reese, L.R.; Gilliam, L.A.; Cathey, B.L.; Lark, D.S.; Smith, C.D.; Muoio, D.M.; Neufer, P.D. Pyruvate dehydrogenase complex and nicotinamide nucleotide transhydrogenase constitute an energy-consuming redox circuit (2015), Biochem. J., 467, 271-280 .
[Nikel 2016] Nikel, P.I.; Perez-Pantoja, D.; de Lorenzo, V. Pyridine nucleotide transhydrogenases enable redox balance of Pseudomonas putida during biodegradation of aromatic compounds (2016), Environ. Microbiol., 18, 3565-3582 .